Equation: 2-deoxy-D-ribose 5-phosphate = D-glyceraldehyde 3-phosphate + acetaldehyde
Left side:
- 2-deoxy-D-ribose 5-phosphate [2-deoxy-D-ribofuranose 5-phosphate(2−)]: CHEBI:62877; formula C5H9O7P, charge -2; SMILES O=P([O-])([O-])OC[C@H]1OC(O)C[C@@H]1O
Right side:
- D-glyceraldehyde 3-phosphate [D-glyceraldehyde 3-phosphate(2−)]: CHEBI:59776; formula C3H5O6P, charge -2; SMILES O=C[C@H](O)COP(=O)([O-])[O-]
- acetaldehyde: CHEBI:15343; formula C2H4O, charge 0; SMILES CC=O
Reaction SMILES (left to right): O=P([O-])([O-])OC[C@H]1OC(O)C[C@@H]1O>>[H]C(=O)[C@H](O)COP(=O)([O-])[O-].[H]C(C)=O
Status: approved, chemically balanced.

Enzymes curated in Swiss-Prot (338 proteins, 324 organisms):
- Aciduliprofundum boonei (strain DSM 19572 / T469): deoC (B5IEU6; experimental)
- Aeropyrum pernix (strain ATCC 700893 / DSM 11879 / JCM 9820 / NBRC 100138 / K1): deoC (Q9Y948; experimental; PMID:12529358)
- Bacillus subtilis (strain 168): deoC (P39121; experimental; PMID:8550462)
- Escherichia coli (strain K12): deoC (P0A6L0; experimental; PMID:11598300, PMID:17905878, PMID:6749498)
- Homo sapiens (Human): DERA (Q9Y315; experimental; PMID:25229427)
- Pseudomonas syringae pv. syringae (strain B728a): deoC (Q4ZMV1; experimental; PMID:33677085)
- Pyrobaculum aerophilum (strain ATCC 51768 / DSM 7523 / JCM 9630 / CIP 104966 / NBRC 100827 / IM2): deoC (Q8ZXK7; experimental; PMID:17905878)
- Rhodococcus erythropolis (strain PR4 / NBRC 100887): deoC (C0ZUQ6; experimental; PMID:22222309)
- Salmonella typhimurium (strain LT2 / SGSC1412 / ATCC 700720): deoC (Q8ZJV8; experimental; PMID:4618079)
- Thermococcus kodakarensis (strain ATCC BAA-918 / JCM 12380 / KOD1) (Pyrococcus kodakaraensis (strain KOD1)): deoC (Q877I0; experimental; PMID:15205420)
- Thermotoga maritima (strain ATCC 43589 / DSM 3109 / JCM 10099 / NBRC 100826 / MSB8): deoC (Q9X1P5; experimental; PMID:17905878)
- Acholeplasma laidlawii (strain PG-8A): deoC (A9NG35; by sequence model)
- Actinobacillus pleuropneumoniae serotype 3 (strain JL03): deoC (B0BPV4; by sequence model)
- Actinobacillus pleuropneumoniae serotype 5b (strain L20): deoC (A3N123; by sequence model)
- Actinobacillus pleuropneumoniae serotype 7 (strain AP76): deoC (B3H1P7; by sequence model)
- Actinobacillus succinogenes (strain ATCC 55618 / DSM 22257 / CCUG 43843 / 130Z): deoC (A6VQW4; by sequence model)
- Aeromonas hydrophila subsp. hydrophila (strain ATCC 7966 / DSM 30187 / BCRC 13018 / CCUG 14551 / JCM 1027 / KCTC 2358 / NCIMB 9240 / NCTC 8049): deoC (A0KPE4; by sequence model)
- Aeromonas salmonicida (strain A449): deoC (A4SRU4; by sequence model)
- Agrobacterium fabrum (strain C58 / ATCC 33970) (Agrobacterium tumefaciens (strain C58)): deoC (Q8UJ09; by sequence model)
- Aliivibrio fischeri (strain ATCC 700601 / ES114) (Vibrio fischeri): deoC (Q5E7J7; by sequence model)
- Aliivibrio fischeri (strain MJ11) (Vibrio fischeri): deoC (B5FA98; by sequence model)
- Aliivibrio salmonicida (strain LFI1238) (Vibrio salmonicida (strain LFI1238)): deoC (B6ENG3; by sequence model)
- Alkaliphilus oremlandii (strain OhILAs) (Clostridium oremlandii (strain OhILAs)): deoC (A8MH18; by sequence model)
- Aquifex aeolicus (strain VF5): deoC (O66540; by sequence model)
- Bacillus anthracis: deoC (Q81RZ3; by sequence model)
- Bacillus anthracis (strain A0248): deoC (C3P786; by sequence model)
- Bacillus anthracis (strain CDC 684 / NRRL 3495): deoC (C3L6K8; by sequence model)
- Bacillus cereus (strain 03BB102): deoC (C1EQH0; by sequence model)
- Bacillus cereus (strain AH187): deoC (B7HMQ9; by sequence model)
- Bacillus cereus (strain AH820): deoC (B7JJK4; by sequence model)
- Bacillus cereus (strain ATCC 10987 / NRS 248): deoC (Q73A11; by sequence model)
- Bacillus cereus (strain ATCC 14579 / DSM 31 / CCUG 7414 / JCM 2152 / NBRC 15305 / NCIMB 9373 / NCTC 2599 / NRRL B-3711): deoC (Q81EY8; by sequence model)
- Bacillus cereus (strain B4264): deoC (B7HIT0; by sequence model)
- Bacillus cereus (strain G9842): deoC (B7IS80; by sequence model)
- Bacillus cereus (strain Q1): deoC (B9IXA5; by sequence model)
- Bacillus cereus (strain ZK / E33L): deoC (Q63CR9; by sequence model)
- Bacillus cytotoxicus (strain DSM 22905 / CIP 110041 / 391-98 / NVH 391-98): deoC (A7GNS8; by sequence model)
- Bacillus licheniformis (strain ATCC 14580 / DSM 13 / JCM 2505 / CCUG 7422 / NBRC 12200 / NCIMB 9375 / NCTC 10341 / NRRL NRS-1264 / Gibson 46): deoC2 (Q65D22; by sequence model); deoC1 (Q65H59; by sequence model)
- Bacillus mycoides (strain KBAB4) (Bacillus weihenstephanensis): deoC (A9VQK2; by sequence model)
- Bacillus pumilus (strain SAFR-032): deoC (A8FJ14; by sequence model)
- Bacillus thuringiensis subsp. konkukian (strain 97-27): deoC (Q6HK62; by sequence model)
- Bacillus velezensis (strain DSM 23117 / BGSC 10A6 / LMG 26770 / FZB42) (Bacillus amyloliquefaciens subsp. plantarum): deoC (A7ZAF1; by sequence model)
- Bacteroides thetaiotaomicron (strain ATCC 29148 / DSM 2079 / JCM 5827 / CCUG 10774 / NCTC 10582 / VPI-5482 / E50): deoC (Q89ZF2; by sequence model)
- Bdellovibrio bacteriovorus (strain ATCC 15356 / DSM 50701 / NCIMB 9529 / HD100): deoC (Q6MGR8; by sequence model)
- Bos taurus (Bovine): DERA (Q3T0V9; by similarity)
- Brevibacillus brevis (strain 47 / JCM 6285 / NBRC 100599): deoC (C0ZB54; by sequence model)
- Burkholderia cenocepacia (strain ATCC BAA-245 / DSM 16553 / LMG 16656 / NCTC 13227 / J2315 / CF5610) (Burkholderia cepacia (strain J2315)): deoC (B4ENZ2; by sequence model)
- Burkholderia cenocepacia (strain HI2424): deoC (A0KCV5; by sequence model)
- Burkholderia lata (strain ATCC 17760 / DSM 23089 / LMG 22485 / NCIMB 9086 / R18194 / 383): deoC (Q39NL8; by sequence model)
- Burkholderia orbicola (strain AU 1054): deoC (Q1BVA7; by sequence model)
- Burkholderia orbicola (strain MC0-3): deoC (B1KCV0; by sequence model)
- Caenorhabditis elegans: F09E5.3 (Q19264)
- Caldanaerobacter subterraneus subsp. tengcongensis (strain DSM 15242 / JCM 11007 / NBRC 100824 / MB4) (Thermoanaerobacter tengcongensis): deoC (Q8RB49; by sequence model)
- Caldicellulosiruptor saccharolyticus (strain ATCC 43494 / DSM 8903 / Tp8T 6331): deoC (A4XLW0; by sequence model)
- Carboxydothermus hydrogenoformans (strain ATCC BAA-161 / DSM 6008 / Z-2901): deoC (Q3ABV0; by sequence model)
- Chromobacterium violaceum (strain ATCC 12472 / DSM 30191 / JCM 1249 / CCUG 213 / NBRC 12614 / NCIMB 9131 / NCTC 9757 / MK): deoC (Q7NRS9; by sequence model)
- Clostridioides difficile (strain 630) (Peptoclostridium difficile): deoC (Q18C22; by sequence model)
- Clostridium acetobutylicum (strain ATCC 824 / DSM 792 / JCM 1419 / IAM 19013 / LMG 5710 / NBRC 13948 / NRRL B-527 / VKM B-1787 / 2291 / W): deoC (Q97IU5; by sequence model)
- Clostridium botulinum (strain 657 / Type Ba4): deoC (C3KVW7; by sequence model)
- Clostridium botulinum (strain ATCC 19397 / Type A): deoC (A7FU73; by sequence model)
- Clostridium botulinum (strain Alaska E43 / Type E3): deoC (B2V184; by sequence model)
- Clostridium botulinum (strain Eklund 17B / Type B): deoC (B2TL86; by sequence model)
- Clostridium botulinum (strain Hall / ATCC 3502 / NCTC 13319 / Type A): deoC (A5I237; by sequence model)
- Clostridium botulinum (strain Kyoto / Type A2): deoC (C1FN33; by sequence model)
- Clostridium botulinum (strain Langeland / NCTC 10281 / Type F): deoC (A7GDP8; by sequence model)
- Clostridium botulinum (strain Loch Maree / Type A3): deoC (B1L1S5; by sequence model)
- Clostridium botulinum (strain Okra / Type B1): deoC (B1ILA1; by sequence model)
- Clostridium kluyveri (strain ATCC 8527 / DSM 555 / NBRC 12016 / NCIMB 10680 / K1): deoC (A5N0Z3; by sequence model)
- Clostridium kluyveri (strain NBRC 12016): deoC (B9E4U5; by sequence model)
- Clostridium novyi (strain NT): deoC (A0PYX5; by sequence model)
- Clostridium perfringens (strain 13 / Type A): deoC (Q8XIR2; by sequence model)
- Clostridium perfringens (strain ATCC 13124 / DSM 756 / JCM 1290 / NCIMB 6125 / NCTC 8237 / Type A): deoC (Q0TNQ8; by sequence model)
- Clostridium perfringens (strain SM101 / Type A): deoC (Q0SRC4; by sequence model)
- Clostridium tetani (strain Massachusetts / E88): deoC (Q892U4; by sequence model)
- Coccidioides immitis (strain RS) (Valley fever fungus): CIMG_00461 (P0CH94)
- Coprothermobacter proteolyticus (strain ATCC 35245 / DSM 5265 / OCM 4 / BT): deoC (B5Y7V3; by sequence model)
- Corynebacterium aurimucosum (strain ATCC 700975 / DSM 44827 / CIP 107346 / CN-1) (Corynebacterium nigricans): deoC (C3PI20; by sequence model)
- Corynebacterium diphtheriae (strain ATCC 700971 / NCTC 13129 / Biotype gravis): deoC (Q6NJX0; by sequence model)
- Corynebacterium efficiens (strain DSM 44549 / YS-314 / AJ 12310 / JCM 11189 / NBRC 100395): deoC (Q8FSJ0; by sequence model)
- Corynebacterium glutamicum (strain ATCC 13032 / DSM 20300 / JCM 1318 / BCRC 11384 / CCUG 27702 / LMG 3730 / NBRC 12168 / NCIMB 10025 / NRRL B-2784 / 534): deoC (Q8NTC4; by sequence model)
- Corynebacterium jeikeium (strain K411): deoC (Q4JSV3; by sequence model)
- Crocosphaera subtropica (strain ATCC 51142 / BH68) (Cyanothece sp. (strain ATCC 51142)): deoC (B1WW41; by sequence model)
- Cronobacter sakazakii (strain ATCC BAA-894) (Enterobacter sakazakii): deoC (A7MGB0; by sequence model)
- Cutibacterium acnes (strain DSM 16379 / KPA171202) (Propionibacterium acnes): deoC2 (Q6A655; by sequence model); deoC1 (Q6A8F1; by sequence model)
- Cyanothece sp. (strain PCC 7425 / ATCC 29141): deoC (B8HXS4; by sequence model)
- Deinococcus radiodurans (strain ATCC 13939 / DSM 20539 / JCM 16871 / CCUG 27074 / LMG 4051 / NBRC 15346 / NCIMB 9279 / VKM B-1422 / R1): deoC (Q9RV25; by sequence model)
- Desulfitobacterium hafniense (strain DSM 10664 / DCB-2): deoC (B8FUK9; by sequence model)
- Desulfitobacterium hafniense (strain Y51): deoC (Q24SU9; by sequence model)
- Desulfotalea psychrophila (strain LSv54 / DSM 12343): deoC (Q6ALS3; by sequence model)
- Dictyoglomus turgidum (strain DSM 6724 / Z-1310): deoC (B8E0F1; by sequence model)
- Edwardsiella ictaluri (strain 93-146): deoC (C5BHJ2; by sequence model)
- Elusimicrobium minutum (strain Pei191): deoC (B2KBN0; by sequence model)
- Enterobacter sp. (strain 638): deoC (A4W698; by sequence model)
- Enterococcus faecalis (strain ATCC 700802 / V583): deoC (Q839J1; by sequence model)
- Erwinia tasmaniensis (strain DSM 17950 / CFBP 7177 / CIP 109463 / NCPPB 4357 / Et1/99): deoC (B2VH50; by sequence model)
- Escherichia coli (strain 55989 / EAEC): deoC (B7LEM7; by sequence model)
- Escherichia coli (strain ATCC 8739 / DSM 1576 / NBRC 3972 / NCIMB 8545 / WDCM 00012 / Crooks): deoC (B1IS38; by sequence model)
- Escherichia coli (strain K12 / DH10B): deoC (B1XFJ1; by sequence model)
- Escherichia coli (strain K12 / MC4100 / BW2952): deoC (C4ZT63; by sequence model)
- Escherichia coli (strain SE11): deoC (B6I6M8; by sequence model)
- Escherichia coli (strain SMS-3-5 / SECEC): deoC (B1LEI6; by sequence model)
- Escherichia coli O127:H6 (strain E2348/69 / EPEC): deoC (B7UR09; by sequence model)
- Escherichia coli O139:H28 (strain E24377A / ETEC): deoC (A7ZVS4; by sequence model)
- Escherichia coli O157:H7: deoC (Q8XB36; by sequence model)
- Escherichia coli O157:H7 (strain EC4115 / EHEC): deoC (B5Z4R3; by sequence model)
- Escherichia coli O17:K52:H18 (strain UMN026 / ExPEC): deoC (B7NH49; by sequence model)
- Escherichia coli O1:K1 / APEC: deoC (A1AJU8; by sequence model)
- Escherichia coli O45:K1 (strain S88 / ExPEC): deoC (B7MNI8; by sequence model)
- Escherichia coli O6:H1 (strain CFT073 / ATCC 700928 / UPEC): deoC (P0A6L1; by sequence model)
- Escherichia coli O6:K15:H31 (strain 536 / UPEC): deoC (Q0T8T2; by sequence model)
- Escherichia coli O7:K1 (strain IAI39 / ExPEC): deoC (B7NW61; by sequence model)
- Escherichia coli O8 (strain IAI1): deoC (B7LXU3; by sequence model)
- Escherichia coli O81 (strain ED1a): deoC (B7N2V7; by sequence model)
- Escherichia coli O9:H4 (strain HS): deoC (A8A8B0; by sequence model)
- Escherichia fergusonii (strain ATCC 35469 / DSM 13698 / CCUG 18766 / IAM 14443 / JCM 21226 / LMG 7866 / NBRC 102419 / NCTC 12128 / CDC 0568-73): deoC (B7LNS1; by sequence model)
- Exiguobacterium artemiae (strain DSM 17290 / CCUG 55495 / CIP 109462 / JCM 13490 / 255-15) (Exiguobacterium sibiricum): deoC (B1YKT7; by sequence model)
- Exiguobacterium sp. (strain ATCC BAA-1283 / AT1b): deoC (C4L415; by sequence model)
- Finegoldia magna (strain ATCC 29328 / DSM 20472 / WAL 2508) (Peptostreptococcus magnus): deoC (B0S0N1; by sequence model)
- Frankia alni (strain DSM 45986 / CECT 9034 / ACN14a): deoC (Q0RRG0; by sequence model)
- Geobacillus kaustophilus (strain HTA426): deoC (Q5KX02; by sequence model)
- Geobacillus sp. (strain WCH70): deoC (C5D4T6; by sequence model)
- Geobacillus thermodenitrificans (strain NG80-2): deoC (A4IR26; by sequence model)
- Glaesserella parasuis serovar 5 (strain SH0165) (Haemophilus parasuis): deoC (B8F671; by sequence model)
- Gloeobacter violaceus (strain ATCC 29082 / PCC 7421): deoC (Q7NFI7; by sequence model)
- Gloeothece citriformis (strain PCC 7424) (Cyanothece sp. (strain PCC 7424)): deoC (B7K8P2; by sequence model)
- Haemophilus ducreyi (strain 35000HP / ATCC 700724): deoC (Q7VMS9; by sequence model)
- Haemophilus influenzae (strain 86-028NP): deoC (Q4QLH8; by sequence model)
- Haemophilus influenzae (strain ATCC 51907 / DSM 11121 / KW20 / Rd): deoC (P44430; by sequence model)
- Haemophilus influenzae (strain PittEE): deoC (A5UCY8; by sequence model)
- Halalkalibacterium halodurans (strain ATCC BAA-125 / DSM 18197 / FERM 7344 / JCM 9153 / C-125) (Bacillus halodurans): deoC (Q9KD67; by sequence model)
- Haloarcula marismortui (strain ATCC 43049 / DSM 3752 / JCM 8966 / VKM B-1809) (Halobacterium marismortui): deoC (Q5UX95; by sequence model)
- Halobacterium salinarum (strain ATCC 29341 / DSM 671 / R1): deoC (B0R6I6; by sequence model)
- Halobacterium salinarum (strain ATCC 700922 / JCM 11081 / NRC-1) (Halobacterium halobium): deoC (Q9HP08; by sequence model)
- Haloquadratum walsbyi (strain DSM 16790 / HBSQ001): deoC (Q18FF3; by sequence model)
- Halorubrum lacusprofundi (strain ATCC 49239 / DSM 5036 / JCM 8891 / ACAM 34): deoC (B9LR64; by sequence model)
- Histophilus somni (strain 129Pt) (Haemophilus somnus): deoC (Q0I2N7; by sequence model)
- Histophilus somni (strain 2336) (Haemophilus somnus): deoC (B0UTU0; by sequence model)
- Klebsiella pneumoniae subsp. pneumoniae (strain ATCC 700721 / MGH 78578): deoC (A6T962; by sequence model)
- Klebsiella variicola (strain 342) (Klebsiella pneumoniae): deoC (B5Y277; by sequence model)
- Kocuria rhizophila (strain ATCC 9341 / DSM 348 / NBRC 103217 / DC2201): deoC (B2GG36; by sequence model)
- Lachnospira eligens (strain ATCC 27750 / DSM 3376 / VPI C15-48 / C15-B4) (Eubacterium eligens): deoC (C4Z3P0; by sequence model)
- Lactiplantibacillus plantarum (strain ATCC BAA-793 / NCIMB 8826 / WCFS1) (Lactobacillus plantarum): deoC (Q88Z64; by sequence model)
- Lactobacillus acidophilus (strain ATCC 700396 / NCK56 / N2 / NCFM): deoC (Q5FLZ2; by sequence model)
- Lactobacillus johnsonii (strain CNCM I-12250 / La1 / NCC 533): deoC (Q74IA4; by sequence model)
- Lactococcus lactis subsp. cremoris (strain MG1363): deoC (A2RK45; by sequence model)
- Lactococcus lactis subsp. cremoris (strain SK11): deoC (Q02YD6; by sequence model)
- Lactococcus lactis subsp. lactis (strain IL1403) (Streptococcus lactis): deoC (Q9CFM7; by sequence model)
- Latilactobacillus sakei subsp. sakei (strain 23K) (Lactobacillus sakei subsp. sakei): deoC (Q38XI2; by sequence model)
- Listeria innocua serovar 6a (strain ATCC BAA-680 / CLIP 11262): deoC (Q92A19; by sequence model)
- Listeria monocytogenes serotype 4a (strain HCC23): deoC (B8DBT6; by sequence model)
- Listeria monocytogenes serotype 4b (strain CLIP80459): deoC (C1KWT9; by sequence model)
- Listeria monocytogenes serotype 4b (strain F2365): deoC (Q71Y27; by sequence model)
- Listeria monocytogenes serovar 1/2a (strain ATCC BAA-679 / EGD-e): deoC (Q8Y5R1; by sequence model)
- Listeria welshimeri serovar 6b (strain ATCC 35897 / DSM 20650 / CCUG 15529 / CIP 8149 / NCTC 11857 / SLCC 5334 / V8): deoC (A0AKA1; by sequence model)
- Lysinibacillus sphaericus (strain C3-41): deoC (B1HTK8; by sequence model)
- Macrococcoides caseolyticum (strain JCSC5402) (Macrococcus caseolyticus): deoC (B9E8I5; by sequence model)
- Malacoplasma penetrans (strain HF-2) (Mycoplasma penetrans): deoC (Q8EWT4; by sequence model)
- Mannheimia succiniciproducens (strain KCTC 0769BP / MBEL55E): deoC (Q65WA1; by sequence model)
- Mesomycoplasma hyopneumoniae (strain 232) (Mycoplasma hyopneumoniae): deoC (Q600B2; by sequence model)
- Mesomycoplasma hyopneumoniae (strain 7448) (Mycoplasma hyopneumoniae): deoC (Q4A7J6; by sequence model)
- Mesomycoplasma hyopneumoniae (strain J / ATCC 25934 / NCTC 10110) (Mycoplasma hyopneumoniae): deoC (Q4A9F7; by sequence model)
- Mesoplasma florum (strain ATCC 33453 / NBRC 100688 / NCTC 11704 / L1) (Acholeplasma florum): deoC2 (Q6F0H8; by sequence model); deoC1 (Q6F1Z6; by sequence model)
- Metamycoplasma arthritidis (strain 158L3-1) (Mycoplasma arthritidis): deoC (B3PM95; by sequence model)
- Metamycoplasma hominis (Mycoplasma hominis): deoC (P43048; by sequence model)
- Methanocella arvoryzae (strain DSM 22066 / NBRC 105507 / MRE50): deoC (Q0W6M2; by sequence model)
- Methanothermobacter thermautotrophicus (strain ATCC 29096 / DSM 1053 / JCM 10044 / NBRC 100330 / Delta H) (Methanobacterium thermoautotrophicum): deoC (O26909; by sequence model)
- Micrococcus luteus (strain ATCC 4698 / DSM 20030 / JCM 1464 / CCM 169 / CCUG 5858 / IAM 1056 / NBRC 3333 / NCIMB 9278 / NCTC 2665 / VKM Ac-2230) (Micrococcus lysodeikticus): deoC (C5C9E5; by sequence model)
- Microcystis aeruginosa (strain NIES-843 / IAM M-2473): deoC (B0JK91; by sequence model)
- Mus musculus (Mouse): Dera (Q91YP3; by similarity)
- Mycobacterium avium (strain 104): deoC (A0QLL2; by sequence model)
- Mycobacterium bovis (strain ATCC BAA-935 / AF2122/97): deoC (P63930; by sequence model)
- Mycobacterium bovis (strain BCG / Pasteur 1173P2): deoC (A1KFV2; by sequence model)
- Mycobacterium bovis (strain BCG / Tokyo 172 / ATCC 35737 / TMC 1019): deoC (C1AKF6; by sequence model)
- Mycobacterium leprae (strain Br4923): deoC (B8ZT93; by sequence model)
- Mycobacterium leprae (strain TN): deoC (Q9CB45; by sequence model)
- Mycobacterium marinum (strain ATCC BAA-535 / M): deoC (B2HQU3; by sequence model)
- Mycobacterium tuberculosis (strain ATCC 25177 / H37Ra): deoC (A5TZK6; by sequence model)
- Mycobacterium tuberculosis (strain ATCC 25618 / H37Rv): deoC (P9WP03; by sequence model)
- Mycobacterium tuberculosis (strain CDC 1551 / Oshkosh): deoC (P9WP02; by sequence model)
- Mycobacterium ulcerans (strain Agy99): deoC (A0PVY3; by sequence model)
- Mycolicibacterium paratuberculosis (strain ATCC BAA-968 / K-10) (Mycobacterium paratuberculosis): deoC (Q73SV2; by sequence model)
- Mycoplasma capricolum subsp. capricolum (strain California kid / ATCC 27343 / NCTC 10154): deoC (Q2SRA7; by sequence model)
- Mycoplasma mobile (strain ATCC 43663 / 163K / NCTC 11711) (Mesomycoplasma mobile): deoC (Q6KHA7; by sequence model)
- Mycoplasma mycoides subsp. mycoides SC (strain CCUG 32753 / NCTC 10114 / PG1): deoC (Q6MSE7; by sequence model)
- Mycoplasmoides gallisepticum (strain R(low / passage 15 / clone 2)) (Mycoplasma gallisepticum): deoC (Q7NAQ0; by sequence model)
- Mycoplasmoides genitalium (strain ATCC 33530 / DSM 19775 / NCTC 10195 / G37) (Mycoplasma genitalium): deoC (P47296; by sequence model)
- Mycoplasmoides pirum (Mycoplasma pirum): deoC (P47722; by sequence model)
- Mycoplasmoides pneumoniae (strain ATCC 29342 / M129 / Subtype 1) (Mycoplasma pneumoniae): deoC (P09924; by sequence model)
- Mycoplasmopsis pulmonis (strain UAB CTIP) (Mycoplasma pulmonis): deoC (Q98QP7; by sequence model)
- Mycoplasmopsis synoviae (strain 53) (Mycoplasma synoviae): deoC (Q4A5W6; by sequence model)
- Natranaerobius thermophilus (strain ATCC BAA-1301 / DSM 18059 / JW/NM-WN-LF): deoC (B2A4J4; by sequence model)
- Natronomonas pharaonis (strain ATCC 35678 / DSM 2160 / CIP 103997 / JCM 8858 / NBRC 14720 / NCIMB 2260 / Gabara) (Halobacterium pharaonis): deoC (Q3IQA5; by sequence model)
- Nocardia farcinica (strain IFM 10152): deoC (Q5YP36; by sequence model)
- Nostoc sp. (strain PCC 7120 / SAG 25.82 / UTEX 2576): deoC (Q8YPM0; by sequence model)
- Oceanobacillus iheyensis (strain DSM 14371 / CIP 107618 / JCM 11309 / KCTC 3954 / HTE831): deoC2 (Q8EMT9; by sequence model); deoC1 (Q8EPW8; by sequence model)
- Pasteurella multocida (strain Pm70): deoC (P57937; by sequence model)
- Pectobacterium atrosepticum (strain SCRI 1043 / ATCC BAA-672) (Erwinia carotovora subsp. atroseptica): deoC (Q6D3R0; by sequence model)
- Pectobacterium carotovorum subsp. carotovorum (strain PC1): deoC (C6DEP1; by sequence model)
- Photobacterium profundum (strain SS9): deoC (Q6LUH4; by sequence model)
- Photorhabdus laumondii subsp. laumondii (strain DSM 15139 / CIP 105565 / TT01) (Photorhabdus luminescens subsp. laumondii): deoC (Q7N932; by sequence model)
- Picosynechococcus sp. (strain ATCC 27264 / PCC 7002 / PR-6) (Agmenellum quadruplicatum): deoC (B1XI10; by sequence model)
- Proteus mirabilis (strain HI4320): deoC (B4EWA4; by sequence model)
- Pyrobaculum arsenaticum (strain DSM 13514 / JCM 11321 / PZ6): deoC (A4WHP7; by sequence model)
- Pyrobaculum islandicum (strain DSM 4184 / JCM 9189 / GEO3): deoC (A1RU26; by sequence model)
- Pyrobaculum neutrophilum (strain DSM 2338 / JCM 9278 / NBRC 100436 / V24Sta) (Thermoproteus neutrophilus): deoC (B1YB76; by sequence model)
- Rhizobium meliloti (strain 1021) (Ensifer meliloti) (Sinorhizobium meliloti): deoC (Q92MQ3; by sequence model)
- Rhodopirellula baltica (strain DSM 10527 / NCIMB 13988 / SH1): deoC (Q7UPT7; by sequence model)
- Rhodospirillum rubrum (strain ATCC 11170 / ATH 1.1.1 / DSM 467 / LMG 4362 / NCIMB 8255 / S1): deoC (Q2RRZ2; by sequence model)
- Salmonella dublin (strain CT_02021853): deoC (B5FTC5; by sequence model)
- Salmonella heidelberg (strain SL476): deoC (B4TGZ9; by sequence model)
- Salmonella typhi: deoC (Q8Z0U3; by sequence model)
- Serratia proteamaculans (strain 568): deoC (A8G9H6; by sequence model)
- Shewanella amazonensis (strain ATCC BAA-1098 / SB2B): deoC (A1S474; by sequence model)
- Shewanella baltica (strain OS155 / ATCC BAA-1091): deoC (A3D7J4; by sequence model)
- Shewanella baltica (strain OS185): deoC (A6WRB8; by sequence model)
- Shewanella baltica (strain OS195): deoC (A9KZ80; by sequence model)
- Shewanella baltica (strain OS223): deoC (B8E6P4; by sequence model)
- Shewanella frigidimarina (strain NCIMB 400): deoC (Q086G0; by sequence model)
- Shewanella halifaxensis (strain HAW-EB4): deoC (B0TQ91; by sequence model)
- Shewanella loihica (strain ATCC BAA-1088 / PV-4): deoC (A3QGT3; by sequence model)
- Shewanella oneidensis (strain ATCC 700550 / JCM 31522 / CIP 106686 / LMG 19005 / NCIMB 14063 / MR-1): deoC (Q8EHK4; by sequence model)
- Shewanella pealeana (strain ATCC 700345 / ANG-SQ1): deoC (A8H728; by sequence model)
- Shewanella piezotolerans (strain WP3 / JCM 13877): deoC (B8CKI4; by sequence model)
- Shewanella putrefaciens (strain CN-32 / ATCC BAA-453): deoC (A4Y9A8; by sequence model)
- Shewanella sediminis (strain HAW-EB3): deoC (A8FYQ9; by sequence model)
- Shewanella sp. (strain ANA-3): deoC (A0KU07; by sequence model)
- Shewanella sp. (strain MR-4): deoC (Q0HLF0; by sequence model)
- Shewanella sp. (strain MR-7): deoC (Q0HXQ4; by sequence model)
- Shewanella sp. (strain W3-18-1): deoC (A1RH87; by sequence model)
- Shewanella woodyi (strain ATCC 51908 / MS32): deoC (B1KRP8; by sequence model)
- Shigella boydii serotype 18 (strain CDC 3083-94 / BS512): deoC (B2TZR4; by sequence model)
- Shigella boydii serotype 4 (strain Sb227): deoC (Q31SV8; by sequence model)
- Shigella dysenteriae serotype 1 (strain Sd197): deoC (Q327L5; by sequence model)
- Shigella flexneri: deoC (Q83P02; by sequence model)
- Shigella flexneri serotype 5b (strain 8401): deoC (Q0SX30; by sequence model)
- Shigella sonnei (strain Ss046): deoC (Q3YU12; by sequence model)
- Shouchella clausii (strain KSM-K16) (Alkalihalobacillus clausii): deoC (Q5WHF4; by sequence model)
- Sinorhizobium medicae (strain WSM419) (Ensifer medicae): deoC (A6UCC1; by sequence model)
- Staphylococcus aureus (strain COL): deoC2 (Q5HE63; by sequence model); deoC1 (Q5HJN0; by sequence model)
- Staphylococcus aureus (strain MRSA252): deoC2 (Q6GET8; by sequence model); deoC1 (Q6GKG7; by sequence model)
- Staphylococcus aureus (strain MSSA476): deoC2 (Q6G7H3; by sequence model); deoC1 (Q6GCY6; by sequence model)
- Staphylococcus aureus (strain MW2): deoC2 (Q8NVF5; by sequence model); deoC1 (Q8NYR1; by sequence model)
- Staphylococcus aureus (strain Mu50 / ATCC 700699): deoC2 (P61084; by sequence model); deoC1 (P61108; by sequence model)
- Staphylococcus aureus (strain N315): deoC1 (P99102; by sequence model); deoC2 (P99174; by sequence model)
- Staphylococcus aureus (strain bovine RF122 / ET3-1): deoC2 (Q2YUL6; by sequence model); deoC1 (Q2YUU4; by sequence model)
- Staphylococcus carnosus (strain TM300): deoC (B9DMC3; by sequence model)
- Staphylococcus epidermidis (strain ATCC 12228 / FDA PCI 1200): deoC (Q8CNH7; by sequence model)
- Staphylococcus epidermidis (strain ATCC 35984 / DSM 28319 / BCRC 17069 / CCUG 31568 / BM 3577 / RP62A): deoC (Q5HM84; by sequence model)
- Staphylococcus haemolyticus (strain JCSC1435): deoC (Q4L819; by sequence model)
- Staphylococcus saprophyticus subsp. saprophyticus (strain ATCC 15305 / DSM 20229 / NCIMB 8711 / NCTC 7292 / S-41): deoC (Q49Z84; by sequence model)
- Streptococcus agalactiae serotype III (strain NEM316): deoC (Q8E2U1; by sequence model)
- Streptococcus agalactiae serotype Ia (strain ATCC 27591 / A909 / CDC SS700): deoC (Q3JYQ4; by sequence model)
- Streptococcus agalactiae serotype V (strain ATCC BAA-611 / 2603 V/R): deoC (Q8DWZ0; by sequence model)
- Streptococcus equi subsp. equi (strain 4047): deoC (C0M9B0; by sequence model)
- Streptococcus equi subsp. zooepidemicus (strain H70): deoC (C0MG52; by sequence model)
- Streptococcus equi subsp. zooepidemicus (strain MGCS10565): deoC (B4U2S5; by sequence model)
- Streptococcus gordonii (strain Challis / ATCC 35105 / BCRC 15272 / CH1 / DL1 / V288): deoC (A8AX59; by sequence model)
- Streptococcus mutans serotype c (strain ATCC 700610 / UA159): deoC (Q8DU34; by sequence model)
- Streptococcus pneumoniae (strain 70585): deoC (C1C6H7; by sequence model)
- Streptococcus pneumoniae (strain ATCC 700669 / Spain 23F-1): deoC (B8ZNP4; by sequence model)
- Streptococcus pneumoniae (strain ATCC BAA-255 / R6): deoC (Q8DQC4; by sequence model)
- Streptococcus pneumoniae (strain CGSP14): deoC (B2INW0; by sequence model)
- Streptococcus pneumoniae (strain Hungary19A-6): deoC (B1IB13; by sequence model)
- Streptococcus pneumoniae (strain JJA): deoC (C1CDJ0; by sequence model)
- Streptococcus pneumoniae (strain P1031): deoC (C1CJT2; by sequence model)
- Streptococcus pneumoniae (strain Taiwan19F-14): deoC (C1CS48; by sequence model)
- Streptococcus pneumoniae serotype 19F (strain G54): deoC (B5E3L5; by sequence model)
- Streptococcus pneumoniae serotype 2 (strain D39 / NCTC 7466): deoC (Q04L69; by sequence model)
- Streptococcus pneumoniae serotype 4 (strain ATCC BAA-334 / TIGR4): deoC (Q97RH2; by sequence model)
- Streptococcus pyogenes serotype M1: deoC (Q99Y51; by sequence model)
- Streptococcus pyogenes serotype M12 (strain MGAS2096): deoC (Q1J9Z9; by sequence model)
- Streptococcus pyogenes serotype M12 (strain MGAS9429): deoC (Q1JK46; by sequence model)
- Streptococcus pyogenes serotype M18 (strain MGAS8232): deoC (P63932; by sequence model)
- Streptococcus pyogenes serotype M2 (strain MGAS10270): deoC (Q1JF38; by sequence model)
- Streptococcus pyogenes serotype M28 (strain MGAS6180): deoC (Q48RH2; by sequence model)
- Streptococcus pyogenes serotype M3 (strain ATCC BAA-595 / MGAS315): deoC (P0DA62; by sequence model)
- Streptococcus pyogenes serotype M3 (strain SSI-1): deoC (P0DA63; by sequence model)
- Streptococcus pyogenes serotype M4 (strain MGAS10750): deoC (Q1J4Z3; by sequence model)
- Streptococcus pyogenes serotype M49 (strain NZ131): deoC (B5XID8; by sequence model)
- Streptococcus pyogenes serotype M5 (strain Manfredo): deoC (A2RCN4; by sequence model)
- Streptococcus pyogenes serotype M6 (strain ATCC BAA-946 / MGAS10394): deoC (Q5XA31; by sequence model)
- Streptococcus sanguinis (strain SK36): deoC (A3CMP6; by sequence model)
- Streptococcus suis (strain 05ZYH33): deoC (A4VVB2; by sequence model)
- Streptococcus suis (strain 98HAH33): deoC (A4W1L5; by sequence model)
- Streptococcus uberis (strain ATCC BAA-854 / 0140J): deoC (B9DS93; by sequence model)
- Symbiobacterium thermophilum (strain DSM 24528 / JCM 14929 / IAM 14863 / T): deoC (Q67RZ3; by sequence model)
- Synechococcus sp. (strain ATCC 27144 / PCC 6301 / SAUG 1402/1) (Anacystis nidulans): deoC (Q5N4L8; by sequence model)
- Synechocystis sp. (strain ATCC 27184 / PCC 6803 / Kazusa): deoC (P73618; by sequence model)
- Syntrophotalea carbinolica (strain DSM 2380 / NBRC 103641 / GraBd1) (Pelobacter carbinolicus): deoC (Q3A247; by sequence model)
- Thermoanaerobacter pseudethanolicus (strain ATCC 33223 / 39E) (Clostridium thermohydrosulfuricum): deoC (B0KA53; by sequence model)
- Thermoanaerobacter sp. (strain X514): deoC (B0K709; by sequence model)
- Thermococcus gammatolerans (strain DSM 15229 / JCM 11827 / EJ3): deoC (C5A366; by sequence model)
- Thermoplasma acidophilum (strain ATCC 25905 / DSM 1728 / JCM 9062 / NBRC 15155 / AMRC-C165): deoC (Q9HKB7; by sequence model)
- Thermoplasma volcanium (strain ATCC 51530 / DSM 4299 / JCM 9571 / NBRC 15438 / GSS1): deoC (Q97CC6; by sequence model)
- Thermosynechococcus vestitus (strain NIES-2133 / IAM M-273 / BP-1): deoC (Q8DJZ1; by sequence model)
- Thermotoga petrophila (strain ATCC BAA-488 / DSM 13995 / JCM 10881 / RKU-1): deoC (A5IM24; by sequence model)
- Thermotoga sp. (strain RQ2): deoC (B1LB68; by sequence model)
- Thermus thermophilus (strain ATCC 27634 / DSM 579 / HB8): deoC (Q5SJ28; by sequence model)
- Thermus thermophilus (strain ATCC BAA-163 / DSM 7039 / HB27): deoC (Q72JE9; by sequence model)
- Treponema denticola (strain ATCC 35405 / DSM 14222 / CIP 103919 / JCM 8153 / KCTC 15104): deoC (Q73QJ5; by sequence model)
- Treponema pallidum (strain DSM 117211 / Nichols): deoC (O83288; by sequence model)
- Treponema pallidum subsp. pallidum (strain SS14): deoC (B2S2L2; by sequence model)
- Trichormus variabilis (strain ATCC 29413 / PCC 7937) (Anabaena variabilis): deoC (Q3MF82; by sequence model)
- Ureaplasma parvum serovar 3 (strain ATCC 27815 / 27 / NCTC 11736): deoC (B1AJM6; by sequence model)
- Ureaplasma parvum serovar 3 (strain ATCC 700970): deoC (Q9PPQ4; by sequence model)
- Ureaplasma urealyticum serovar 10 (strain ATCC 33699 / Western): deoC (B5ZCA0; by sequence model)
- Vibrio atlanticus (strain LGP32) (Vibrio splendidus (strain Mel32)): deoC (B7VJF8; by sequence model)
- Vibrio campbellii (strain ATCC BAA-1116): deoC (A7MUW7; by sequence model)
- Vibrio cholerae serotype O1 (strain ATCC 39315 / El Tor Inaba N16961): deoC (Q9KPL7; by sequence model)
- Vibrio cholerae serotype O1 (strain ATCC 39541 / Classical Ogawa 395 / O395): deoC (A5F5S6; by sequence model)
- Vibrio cholerae serotype O1 (strain M66-2): deoC (C3LQC2; by sequence model)
- Vibrio parahaemolyticus serotype O3:K6 (strain RIMD 2210633): deoC (Q87M22; by sequence model)
- Vibrio vulnificus (strain CMCP6): deoC (Q8DBT2; by sequence model)
- Vibrio vulnificus (strain YJ016): deoC2 (Q7MI38; by sequence model); deoC1 (Q7MP37; by sequence model)
- Yersinia enterocolitica serotype O:8 / biotype 1B (strain NCTC 13174 / 8081): deoC (A1JM38; by sequence model)
- Yersinia pestis: deoC1 (Q8ZGH4; by sequence model); deoC2 (Q8ZIQ4; by sequence model)
- Yersinia pestis (strain Pestoides F): deoC (A4TN86; by sequence model)
- Yersinia pestis bv. Antiqua (strain Angola): deoC (A9R4U4; by sequence model)
- Yersinia pestis bv. Antiqua (strain Antiqua): deoC (Q1CAE0; by sequence model)
- Yersinia pestis bv. Antiqua (strain Nepal516): deoC (Q1CG96; by sequence model)
- Yersinia pseudotuberculosis serotype I (strain IP32953): deoC1 (Q66CP8; by sequence model); deoC2 (Q66EW0; by sequence model)
- Yersinia pseudotuberculosis serotype IB (strain PB1/+): deoC (B2K9V8; by sequence model)
- Yersinia pseudotuberculosis serotype O:1b (strain IP 31758): deoC (A7FK39; by sequence model)
- Yersinia pseudotuberculosis serotype O:3 (strain YPIII): deoC (B1JRK6; by sequence model)

Literature: PMID:17905878, PMID:25229427, PMID:11598300, PMID:12529358, PMID:22222309, PMID:8550462, PMID:15205420, PMID:4618079, PMID:6749498

Enzyme classification: EC 4.1.2.4, deoxyribose-phosphate aldolase
Gene Ontology function: GO:0004139 deoxyribose-phosphate aldolase activity
Cross-references: Reactome R-HSA-6787321.3; EcoCyc DEOXYRIBOSE-P-ALD-RXN; MetaCyc DEOXYRIBOSE-P-ALD-RXN; KEGG R01066
Rhea entry RHEA:12821.
